A drug group

The drug group described above: Ivospemin
KEGG drug group DG03237

## Members
* D12414  Ivospemin (USAN/INN)
* D12415  Ivospemin hydrochloride (USAN)
